Organism: Homo sapiens
Source: Cellinker, location

Members (1192):
ABCA1, ACAN, ACE2, ACKR1, ACKR2, ACKR3, ACKR4, ACP4, ACVR1, ACVR1B, ACVR1C, ACVR2A, ACVR2B, ACVRL1, ADAM10, ADAM12, ADAM15, ADAM17, ADAM2, ADAM20, ADAM21, ADAM23, ADAM28, ADAM9, ADCYAP1R1, ADGRA2, ADGRA3, ADGRE5, ADGRF5, ADGRG1, ADGRL1, ADGRL2, ADIPOR1, ADIPOR2, ADORA1, ADORA2A, ADORA2B, ADORA3, ADRA1A, ADRA1B, ADRB1, ADRB2, AFDN, AGER, AGR2, AGTR1, AGTR2, ALCAM, ALK, AMFR
AMIGO2, ANOS1, ANTXR1, ANXA1, ANXA2, APC, APCDD1, APLNR, APLP1, APLP2, APOA1, APP, AQP1, AR, ARMH4, ARRB2, ART1, ASGR2, ATP1B1, ATP2A2, ATP6AP2, ATRN, ATXN10, AVPR1A, AVPR1B, AVPR2, AXL, B9D1, BCAM, BDKRB1, BDKRB2, BICD1, BMPR1A, BMPR1B, BMPR2, BOC, BSG, BST2, BTK, BTLA, BTN2A1, BTN2A2, BTN3A1, BTN3A2, BTN3A3, BTNL8, BTNL9, C1QB, C1QTNF1, C1QTNF5
C3AR1, C5AR1, CA12, CA2, CADM1, CADM2, CADM3, CADM4, CALCR, CALCRL, CALM1, CALM2, CALM3, CAP1, CARD11, CASP8, CASR, CATSPER1, CAV1, CBL, CC2D2A, CCKAR, CCKBR, CCR1, CCR10, CCR2, CCR3, CCR4, CCR5, CCR6, CCR7, CCR8, CCR9, CCRL2, CD14, CD151, CD160, CD177, CD19, CD1A, CD1B, CD1C, CD1D, CD2, CD200, CD200R1, CD200R1L, CD209, CD22, CD226
CD24, CD244, CD27, CD274, CD276, CD28, CD300A, CD300C, CD300E, CD300LB, CD300LF, CD300LG, CD320, CD33, CD34, CD36, CD37, CD38, CD3D, CD4, CD40, CD44, CD46, CD47, CD48, CD5, CD52, CD53, CD55, CD58, CD6, CD63, CD69, CD7, CD70, CD72, CD74, CD79A, CD79B, CD80, CD81, CD82, CD86, CD8A, CD9, CD93, CD96, CD99, CDC37, CDCP1
CDH1, CDH10, CDH11, CDH13, CDH2, CDH5, CDH6, CDH7, CDH9, CDHR2, CDON, CEACAM1, CEACAM19, CEACAM20, CEACAM21, CEACAM3, CEACAM4, CEACAM5, CEACAM6, CEACAM7, CEACAM8, CELSR1, CEP290, CERS6, CFTR, CHAD, CHL1, CHRNA10, CHRNA3, CHRNA4, CHRNA7, CHRNA9, CHRNB2, CHRNB4, CISH, CLDN1, CLDN11, CLDN12, CLDN14, CLDN16, CLDN19, CLDN2, CLDN3, CLDN4, CLDN5, CLDN6, CLDN7, CLDN8, CLDN9, CLEC12B
CLEC14A, CLEC2A, CLEC2B, CLEC2D, CLEC2L, CLEC4A, CLMP, CLU, CMKLR1, CMKLR2, CNGA2, CNGA4, CNGB1, CNTFR, CNTN1, CNTN2, CNTN3, CNTN5, CNTNAP1, COL13A1, CORIN, CPAMD8, CPNE3, CR1, CR2, CRHR1, CRHR2, CRKL, CRTAM, CSF1R, CSF2RA, CSF2RB, CSF3R, CSPG4, CTLA4, CTNNB1, CTTN, CUBN, CX3CR1, CXADR, CXCR1, CXCR2, CXCR3, CXCR4, CXCR5, CXCR6, DAG1, DCBLD2, DCC, DCHS1
DCLK3, DCN, DDR1, DDR2, DLK1, DLK2, DLL1, DLL3, DLL4, DNAJA3, DPP4, DRD2, DRD3, DSC1, DSC2, DSC3, DSCAM, DSCAML1, DSG1, DSG2, DSG4, DYM, DYSF, EDA, EDA2R, EDAR, EDNRA, EDNRB, EFNA1, EFNA2, EFNA3, EFNA4, EFNA5, EFNB1, EFNB2, EFNB3, EGFR, ELFN1, EMC1, ENG, ENPEP, ENTPD1, EPCAM, EPGN, EPHA1, EPHA10, EPHA2, EPHA3, EPHA4, EPHA5
EPHA6, EPHA7, EPHA8, EPHB1, EPHB2, EPHB3, EPHB4, EPHB6, EPN1, EPOR, ERBB2, ERBB3, ERBB4, ESAM, ESR1, EVC2, EZR, F11R, F2R, F2RL1, F2RL2, F2RL3, F3, FA2H, FADD, FAM187A, FAM187B, FAM200A, FAP, FAS, FASLG, FAT4, FCAMR, FCAR, FCER1A, FCGR1A, FCGR2A, FCGR2B, FCGR3B, FCGRT, FCRL1, FCRL4, FCRL6, FGFR1, FGFR2, FGFR3, FGFR4, FGFRL1, FLNA, FLRT1
FLRT2, FLRT3, FLT1, FLT3, FLT4, FPR1, FPR2, FPR3, FSHR, FXYD6, FYN, FZD1, FZD10, FZD2, FZD3, FZD4, FZD5, FZD6, FZD7, FZD8, GABBR1, GABRB2, GALR1, GALR2, GALR3, GAS1, GCGR, GDNF, GFAP, GFRA1, GFRA2, GFRA3, GFRA4, GGT1, GGT2P, GHR, GHRHR, GHSR, GIPR, GJA4, GLG1, GLP1R, GLP2R, GNA11, GNA13, GNA15, GNAI1, GNAI2, GNAI3, GNAS
GNB1, GNB3, GNRHR, GP1BA, GP1BB, GP5, GP6, GP9, GPC1, GPC4, GPC5, GPC6, GPHA2, GPI, GPIHBP1, GPR135, GPR151, GPR182, GPR19, GPR26, GPR37, GPR37L1, GPR39, GPR75, GPR83, GRB7, GREM1, GREM2, GRIN2C, GRIN2D, GRK2, GRK5, GRM1, GRM2, GRM4, GRM5, GRM7, GRM8, GRPR, GUCY2C, GUCY2D, HAS2, HAVCR1, HAVCR2, HBEGF, HCRTR1, HCRTR2, HCST, HHIP, HHLA2
HIDE1, HJV, HLA-A, HLA-B, HLA-C, HLA-DRA, HLA-DRB1, HLA-E, HLA-F, HLA-G, HMMR, HNRNPK, HRH1, HRH2, HRH3, HRH4, HSP90AA1, HSP90AB1, HTR1A, HTR1B, HTR1D, HTR2A, HTR2C, HTR4, HTR6, HYCC2, ICAM1, ICAM2, ICAM3, ICAM4, ICAM5, ICOS, ICOSLG, IFITM1, IFNAR1, IFNAR2, IFNGR1, IFNGR2, IFNLR1, IGDCC3, IGDCC4, IGF1R, IGF2R, IGFLR1, IGKV1-16, IGSF11, IGSF21, IGSF3, IGSF5, IGSF8
IGSF9B, IL10RA, IL10RB, IL12RB1, IL17RA, IL17RB, IL17RC, IL18R1, IL1R1, IL1R2, IL1RAP, IL1RAPL1, IL1RAPL2, IL1RL1, IL1RL2, IL20RA, IL21R, IL22RA2, IL23R, IL27RA, IL2RA, IL2RB, IL2RG, IL3RA, IL4R, IL6R, IL6ST, IL7R, IL9R, ILDR1, ILDR2, INSR, IRS4, ISLR2, ITGA1, ITGA2, ITGA2B, ITGA3, ITGA4, ITGA5, ITGA6, ITGA7, ITGA8, ITGA9, ITGAD, ITGAL, ITGAM, ITGAV, ITGAX, ITGB1
ITGB2, ITGB3, ITGB3BP, ITGB4, ITGB5, ITGB6, ITGB7, ITGB8, ITLN1, ITM2B, IYD, IZUMO1, JAG1, JAG2, JAK1, JAK2, JAM2, JAM3, JAML, KCNA1, KCNA2, KCNA3, KCNAB1, KCND1, KCND2, KCNJ10, KCNJ15, KCNJ4, KDR, KEL, KIAA0319L, KIR2DL1, KIR2DL2, KIR2DL3, KIR2DL4, KIR2DL5A, KIR2DS1, KIR2DS2, KIR2DS3, KIR2DS4, KIR2DS5, KIR3DL1, KIR3DL2, KIR3DL3, KIR3DS1, KIRREL1, KIRREL3, KISS1R, KIT, KL
KLRB1, KLRC1, KLRD1, KLRF1, KLRF2, KLRG1, KLRK1, KREMEN1, KREMEN2, L1CAM, LAIR1, LAMP1, LAYN, LCK, LCTL, LDLR, LEPR, LGALS3BP, LGR4, LGR5, LGR6, LHCGR, LIFR, LILRA1, LILRA2, LILRA3, LILRA4, LILRA5, LILRA6, LILRB1, LILRB2, LILRB3, LILRB4, LILRB5, LIN7B, LINGO1, LIPH, LMBR1L, LNX1, LPAR1, LPAR2, LPAR3, LPAR4, LPL, LPP, LRFN1, LRFN2, LRFN3, LRFN4, LRFN5
LRIG1, LRIT1, LRIT2, LRP1, LRP12, LRP2, LRP3, LRP4, LRP5, LRP6, LRP8, LRPAP1, LRRC4, LRRC4B, LRRC4C, LRRC52, LRRN1, LRRN2, LRRN3, LRRTM2, LRRTM3, LRRTM4, LRTM2, LSAMP, LSR, LTB, LTBR, LVRN, LY6G6F, LY9, LYN, LYPD6, MADCAM1, MAG, MAGI1, MARCO, MAS1, MBP, MC1R, MC2R, MC3R, MC4R, MC5R, MCAM, MCHR1, MCHR2, MDGA1, MERTK, MET, MFAP3L
MFRP, MGLL, MGRN1, MICA, MICB, MILR1, MKS1, MLNR, MMP14, MMP15, MMP16, MOG, MPDZ, MPIG6B, MPL, MPZ, MPZL1, MPZL2, MPZL3, MRAP, MRC1, MRGPRX1, MRGPRX2, MS4A1, MSN, MST1R, MTNR1A, MTNR1B, MUC1, MUC15, MUC20, MUSK, MXRA8, MYO1D, NAALAD2, NAALADL1, NCAM1, NCAM2, NCL, NCOR1, NCR1, NCR2, NCR3, NCR3LG1, NCSTN, NECTIN1, NECTIN2, NECTIN3, NECTIN4, NEGR1
NEO1, NETO2, NFASC, NGFR, NLGN1, NLGN2, NLGN3, NLGN4X, NMBR, NMUR1, NMUR2, NOTCH1, NOTCH2, NOTCH3, NOTCH4, NPFFR1, NPFFR2, NPR1, NPR2, NPR3, NPSR1, NPTN, NPY1R, NPY2R, NPY4R, NPY5R, NRCAM, NRP1, NRP2, NRSN1, NRXN1, NRXN2, NRXN3, NT5E, NTM, NTNG1, NTNG2, NTRK1, NTRK2, NTRK3, NTSR1, NTSR2, OCLN, OGFR, OLR1, OMG, OPCML, OPRD1, OPRK1, OPRL1
OPRM1, OR1G1, ORAI2, OSCAR, OSMR, OXTR, P2RX7, P2RY12, P2RY14, PA2G4, PARD3, PARD6A, PATJ, PCDHAC1, PCDHB3, PCDHB7, PCDHGA7, PCDHGB4, PCDHGB6, PCSK4, PDCD1, PDCD1LG2, PDGFRA, PDGFRB, PEAR1, PECAM1, PEPD, PGF, PHEX, PIGR, PIK3CA, PIK3R1, PILRA, PILRB, PLA2R1, PLAUR, PLB1, PLGRKT, PLSCR4, PLVAP, PLXDC1, PLXNA1, PLXNA2, PLXNA3, PLXNA4, PLXNB1, PLXNB2, PLXNB3, PLXNC1, PLXND1
PODXL, PODXL2, PON2, PPP2R2B, PRKCZ, PRLHR, PRLR, PRND, PRNP, PROCR, PROKR1, PROKR2, PRRG4, PRSS55, PRTG, PTAFR, PTCH1, PTCH2, PTGDR, PTGFRN, PTGIR, PTH1R, PTH2R, PTK2, PTK7, PTPN13, PTPRB, PTPRC, PTPRD, PTPRF, PTPRG, PTPRK, PTPRM, PTPRO, PTPRS, PTPRT, PTPRU, PTPRZ1, PVR, QRFPR, RAET1E, RAET1G, RAET1L, RAMP1, RAMP2, RAMP3, RECK, RET, RGMB, RGS19
RHAG, RHBDL2, RNF43, ROBO1, ROBO2, ROBO3, ROBO4, ROR1, ROR2, RPH3A, RPSA, RTN4, RTN4R, RTN4RL1, RXFP1, RXFP2, RXFP3, RXFP4, RYK, S1PR1, S1PR3, SARAF, SCARB1, SCARF1, SCN1B, SCN2B, SCN5A, SCN8A, SCTR, SDC1, SDC2, SDC3, SDC4, SDK2, SELE, SELL, SELP, SELPLG, SEMA4A, SEMA4B, SEMA4C, SEMA4D, SEMA4F, SEMA4G, SEMA5A, SEMA5B, SEMA6A, SEMA6B, SEMA6C, SEMA6D
SEMA7A, SFRP1, SFTPA1, SFTPA2, SGCG, SH2B3, SHANK2, SHH, SHISA4, SIGIRR, SIGLEC1, SIGLEC10, SIGLEC12, SIGLEC14, SIGLEC15, SIGLEC5, SIGLEC6, SIGLEC7, SIGLEC8, SIGLEC9, SIRPA, SIRPB1, SIRPG, SLAMF1, SLAMF6, SLAMF7, SLAMF9, SLC16A2, SLC2A2, SLC37A1, SLC3A2, SLC52A2, SLITRK2, SLITRK3, SLITRK4, SLITRK6, SMAP1, SMO, SORCS3, SORL1, SORT1, SPACA6, SPN, SRC, SRGN, SSTR1, SSTR2, SSTR3, SSTR4, SSTR5
ST14, ST6GAL1, STAB1, STRA6, STUB1, STX1A, STX3, STX4, SV2B, SYK, SYT1, SYTL3, TACR1, TACR2, TACR3, TARM1, TBXA2R, TCTN1, TCTN2, TCTN3, TECTB, TEK, TEX101, TF, TFR2, TFRC, TGFBR1, TGFBR2, TGFBR3, TGOLN2, THBD, THSD7A, THY1, TIE1, TIGIT, TIMD4, TJP1, TJP2, TJP3, TLR2, TLR3, TLR4, TLR5, TLR6, TMEM123, TMEM132A, TMEM161A, TMEM167A, TMEM216, TMEM259
TMEM53, TMEM59L, TMEM67, TMEM81, TMEM95, TMIGD2, TMIGD3, TMPRSS6, TNFRSF10A, TNFRSF10B, TNFRSF10C, TNFRSF10D, TNFRSF11A, TNFRSF11B, TNFRSF12A, TNFRSF13B, TNFRSF13C, TNFRSF14, TNFRSF17, TNFRSF18, TNFRSF1A, TNFRSF1B, TNFRSF21, TNFRSF25, TNFRSF4, TNFRSF6B, TNFRSF8, TNFRSF9, TNFSF11, TNFSF12, TNFSF13, TNFSF13B, TNFSF14, TNFSF15, TNFSF18, TNFSF4, TNFSF8, TPO, TPSG1, TRAF2, TREM1, TREM2, TREML1, TREML2, TRHDE, TRHR, TRIP6, TRPV5, TSHR, TSPAN1
TSPAN10, TSPAN13, TSPAN14, TSPAN15, TSPAN17, TSPAN3, TSPAN33, TSPAN5, TTYH1, TYRO3, TYROBP, ULBP1, ULBP2, ULBP3, UNC5A, UNC5B, UNC5C, UNC5D, UTS2R, VAPA, VASP, VCAM1, VIPR1, VIPR2, VLDLR, VSIG10, VSIG10L, VSIG4, VSIG8, VSIR, VSTM2B, VSTM2L, VSTM4, VTCN1, WBP1, WLS, XCR1, YIF1A, YIF1B, YWHAQ, ZNRF3, ZYX

Category: Membrane